Biosynthesis of cepacin A in Burkholderia ambifaria IOP40-10

Organism: Burkholderia ambifaria IOP40-10 (NCBI taxon 396596)
Biosynthetic class: PKS
Locus: ABLC01000003.1, positions 37421-54095
Annotation: completeness unknown, quality questionable.

Compounds
- cepacin A: C16H14O4, 270.0892 Da; class Linear polyketide; SMILES C#CC#CC=C=C[C@H](O1)[C@@H]1[C@H](O)/C=C/C2CCC(O2)=O; bioactivity: biofilm; structure evidence: NMR [doi:10.1038/s41564-019-0383-z]

Genes, in cluster order
- BamIOP4010DRAFT_0375 (EDT06073.1): transcriptional regulator, LuxR family. predicted role: regulatory
- BamIOP4010DRAFT_0376 (EDT06074.1): conserved hypothetical protein
- BamIOP4010DRAFT_0377 (EDT06075.1): autoinducer synthesis protein. predicted role: biosynthetic; domains Autoind_synth
- BamIOP4010DRAFT_0378 (EDT06076.1): 3-oxoacyl-(acyl-carrier-protein) synthase 2. predicted role: biosynthetic, additional; domain order PKS_KS(Iterative-KS)
- BamIOP4010DRAFT_0379 (EDT06077.1): monooxygenase FAD-binding. predicted role: biosynthetic, additional; domains DAO
- BamIOP4010DRAFT_0380 (EDT06078.1): fatty acid desaturase
- BamIOP4010DRAFT_0381 (EDT06079.1): Rieske (2Fe-2S) domain protein
- BamIOP4010DRAFT_0382 (EDT06080.1): conserved hypothetical protein
- BamIOP4010DRAFT_0383 (EDT06081.1): major facilitator superfamily MFS_1. predicted role: transport
- BamIOP4010DRAFT_0384 (EDT06082.1): AMP-dependent synthetase and ligase. predicted role: biosynthetic, additional; domain order CAL_domain
- BamIOP4010DRAFT_0385 (EDT06083.1): Stearoyl-CoA 9-desaturase. EC 1.14.19.1
- BamIOP4010DRAFT_0386 (EDT06084.1): Stearoyl-CoA 9-desaturase. EC 1.14.19.1
- BamIOP4010DRAFT_0387 (EDT06085.1): phosphopantetheine-binding. predicted role: biosynthetic, additional; domain order PKS_PP
- BamIOP4010DRAFT_0388 (EDT06086.1): fatty acid desaturase
- BamIOP4010DRAFT_0389 (EDT06087.1): delta 12 desaturase. predicted role: biosynthetic, additional; domains Abhydrolase_6, PF00561
- BamIOP4010DRAFT_0390 (EDT06088.1): Rubredoxin-type Fe(Cys)4 protein

References: PMID 30833726, doi:10.1038/s41564-019-0383-z